Pathway: dUMP biosynthesis
Organism: Xanthomonas campestris pv. campestris (strain ATCC 33913 / DSM 3586 / NCPPB 528 / LMG 568 / P 25)

Class: Pyrimidine metabolism

Sub-pathway: dUMP from dCTP (dUTP route)
Step 1 of 2: dCTP deaminase, gene dcd (XCC2570), UniProt Q8P7P1, EC 3.5.4.13
  dCTP + H2O + H(+) = dUTP + NH4(+) [RHEA:22680]
  Function: Catalyzes the deamination of dCTP to dUTP.
  Evidence for the pathway: by sequence model
Step 2 of 2: Deoxyuridine 5'-triphosphate nucleotidohydrolase, gene dut (XCC3858), UniProt Q8P458, EC 3.6.1.23
  dUTP + H2O = dUMP + diphosphate + H(+) [RHEA:10248]
  Cofactors: Mg(2+)
  Evidence for the pathway: by sequence model
